PODXL
Type: protein
Organism: Homo sapiens
Identifier: O00592
Protein name: Podocalyxin

Curated causal relations that act on it:
- WT1 (Wilms tumor protein) increases the expression of PODXL by transcriptional regulation.
  Evidence (PMID 11719225; Mus musculus): Binding of WT1 to conserved elements within the Podocalyxin gene promoter results in potent transcriptional activation, and the specific expression pattern of Podocalyxin in the developing kidney mirrors that of WT1 itself.